Protein: Camk2a (calcium/calmodulin-dependent protein kinase II alpha)
Organism: Rattus norvegicus
Source: PhosphoSitePlus regulatory sites
Protein type: EC 2.7.11.17; KINASE; Kinase, protein; Protein kinase, CAMK; Protein kinase, Ser/Thr (non-receptor)
UniProt: P11275

Modified sites with a known effect (4):
- T253 phosphorylation: DLINKMLtINPSKRI | domain Pkinase | function: intracellular localization | process: cell cycle regulation; cell growth, inhibited; apoptosis, induced | PMID 16805815; 24407174
- T286 phosphorylation: SCMHRQEtVDCLKKF | function: molecular association, regulation; intracellular localization; protein conformation; phosphorylation; enzymatic activity, induced | process: neural plasticity; cell growth, induced; cytoskeletal reorganization; signaling pathway regulation | protein binding: DRD3 (induced); RPT6 (induced); NMDAR2A (induced); CAMK2A (induced); NMDAR2B (induced); CAMK2B (induced); SYN1 (induced); Calmodulin (induced); CAMK2A (disrupted); MARCKS (induced); EPB41L1 (induced); GluR1 (induced) | PMID 15383398; 15447676; 15788767; 16049173; 16095822; 17144902; 17156196; 17559813; 19217379; 20178748; 20660727; 21059908; 23467346; 23490331; 24407174; 37993087; 9681448; 9774470
- T305 phosphorylation: KLKGAILtTMLATRN | function: molecular association, regulation; enzymatic activity, inhibited | process: cytoskeletal reorganization | protein binding: Calmodulin (disrupted) | note: regulate synaptic strength | PMID 1324926; 20660727; 2162839
- T306 phosphorylation: LKGAILTtMLATRNF | function: molecular association, regulation; enzymatic activity, inhibited | process: cytoskeletal reorganization | protein binding: Calmodulin (disrupted) | note: regulate synaptic strength | PMID 1324926; 20660727; 2162839
